Reaction: (1,4-alpha-L-Guluronate)n <-> (1,4-alpha-L-Guluronate)n-1 + L-Guluronic acid (SABIO-RK)

Stenotrophomonas maltophilia: enzyme (EC 4.2.2.26).
  - (1,4-alpha-L-Guluronate)n => (1,4-alpha-L-Guluronate)n-1 + L-Guluronic acid; rate law Michaelis-Menten; recombinant; pH 8.5, 25 °C; concentration((1,4-alpha-L-Guluronate)n) 0.0078 to 4 mg/ml, concentration(unknown compound) 0.01 mg/ml, kcat 34.6 s^-1, Km((1,4-alpha-L-Guluronate)n) 0.00599 M, kcat/Km((1,4-alpha-L-Guluronate)n) 5800 M^-1 s^-1